enabled by CDC5 Scer
GO-CAM causal activity model. Organism: Saccharomyces cerevisiae S288C.
Gene products: CDC5, CPX-1683, CRM1

Steps, upstream to downstream:
1. activity of CRM1 [mutant phenotype: PMID 33481703]
   is causally upstream of or within step 2 (protein export from nucleus) [mutant phenotype: PMID 33481703]
2. protein export from nucleus
   input: CPX-1683 [PMID 33481703]
3. activity of CDC5 [mutant phenotype: PMID 33481703]
   is causally upstream of or within step 4 (regulation of protein localization to nucleolus) [mutant phenotype: PMID 33481703]
4. regulation of protein localization to nucleolus
   input: CPX-1683 [PMID 33481703]